MNXR172313: reaction in the MetaNetX namespace

Reaction: Ile-p-nitroanilide + H2O = 4-nitroaniline + L-isoleucine
Not balanced or not checked.
Compounds:
- Ile-p-nitroanilide (MNXM1099760; sabiorkM:30254)
- H2O (WATER; mnx:WATER), H2O, charge 0, SMILES [H]O[H]
- 4-nitroaniline (MNXM2087; chebi:17064), C6H6N2O2, charge 0, SMILES NC1=CC=C([N+](=O)[O-])C=C1
- L-isoleucine (MNXM728337; chebi:58045), C6H13NO2, charge 0, SMILES CC[C@H](C)[C@H]([NH3+])C(=O)[O-]
EC numbers: 3.4.11

The same reaction in each source database:
- SABIO-RK 14449: H2O + Ile-p-nitroanilide = 4-Nitroaniline + Isoleucine
